Fat4 (MGI:MGI:3045256)
Organism: Mus musculus
Type: Gene Ontology causal activity model

Annotated activities:
- Fat4 acts causally upstream of or within inner ear receptor cell stereocilium organization (occurs in cochlea) [mutant phenotype: PMID 21303848]
- Fat4 acts causally upstream of or within kidney development (results in development of metanephros) [mutant phenotype: PMID 21303848]
- Fat4 acts causally upstream of or within nephron development [mutant phenotype: PMID 26116661]
- Fat4 acts causally upstream of or within condensed mesenchymal cell proliferation [mutant phenotype: PMID 26116661]
- Fat4 acts causally upstream of or within fibroblast growth factor receptor signaling pathway [mutant phenotype: PMID 26116661]
- Fat4 acts causally upstream of or within plasma membrane organization (occurs in neural cell; occurs in cerebral cortex) [mutant phenotype: PMID 19506035]
- Fat4 acts causally upstream of or within Notch signaling pathway [mutant phenotype: PMID 26116661]
- Fat4 acts causally upstream of or within ossification involved in bone maturation (occurs in sternum) [mutant phenotype: PMID 21303848]
- Fat4 acts causally upstream of or within regulation of metanephric nephron tubule epithelial cell differentiation (occurs in nephrogenic interstitium) [mutant phenotype: PMID 23974041]
- Fat4 acts causally upstream of or within branching involved in ureteric bud morphogenesis [mutant phenotype: PMID 21303848]
- Fat4 acts causally upstream of or within heart morphogenesis [mutant phenotype: PMID 21303848]
- Fat4 acts causally upstream of or within digestive tract development (results in development of intestine) [mutant phenotype: PMID 21303848]
- Fat4 acts causally upstream of or within establishment of planar polarity [curator inference: PMID 21303848]
- Fat4 has protein binding; input Mpdz [physical interaction: PMID 19506035]
Other statements:
- Fat4 (located in apical part of cell (part of cerebral cortex)) [direct assay: PMID 19506035]